MNXR137407: Probable prolyl-tRNA synthetase, mitochondrial

Reaction: L-proline (MNXM114) [side 1] + ATP (MNXM3) [side 2] + a tRNAPro (MNXM90667) [side 1] = diphosphate (MNXM11) [side 2] + AMP (MNXM728294) [side 2] + L-Prolyl-tRNA(Pro) (MNXM732984) [side 1]
Not balanced or not checked. Transport between compartments.
Compounds:
- L-proline (MNXM114; chebi:60039), C5H9NO2, charge 0, SMILES O=C([O-])[C@@H]1CCC[NH2+]1
- ATP (MNXM3; chebi:30616), C10H12N5O13P3, charge -4, SMILES NC1=NC=NC2=C1N=CN2[C@@H]1O[C@H](COP(=O)([O-])OP(=O)([O-])OP(=O)([O-])[O-])[C@@H](O)[C@H]1O
- a tRNAPro (MNXM90667; metacycM:PRO-tRNAs), C28H34N11O21P3*, charge -3, SMILES [*]OP(=O)([O-])OC[C@H]1O[C@@H](N2C=CC(N)=NC2=O)[C@H](O)[C@@H]1OP(=O)([O-])OC[C@H]1O[C@@H](N2C=CC(N)=NC2=O)[C@H](O)[C@@H]1OP(=O)([O-])OC[C@H]1O[C@@H](N2C=NC3=C(N)N=CN=C32)[C@H](O)[C@@H]1O
- diphosphate (MNXM11; chebi:33019), HO7P2, charge -3, SMILES [H]OP(=O)([O-])OP(=O)([O-])[O-]
- AMP (MNXM728294; chebi:456215), C10H12N5O7P, charge -2, SMILES NC1=NC=NC2=C1N=CN2[C@@H]1O[C@H](COP(=O)([O-])[O-])[C@@H](O)[C@H]1O
- L-Prolyl-tRNA(Pro) (MNXM732984; seedM:cpd12164)

The same reaction in each source database:
- ModelSEED rxn13179 (Probable prolyl-tRNA synthetase, mitochondrial; Probable prolyl-tRNA synthetase; YER087W): ATP [inside] + L-Proline [outside] + tRNA(Pro) [outside] = PPi [inside] + AMP [inside] + 2 H+ [inside] + L-Prolyl-tRNA(Pro) [outside]
